Pathway figure: TNFR and LTBR signaling pathways for NFKB activation
Paper: The TNF receptor and Ig superfamily members form an integrated signaling circuit controlling dendritic cell homeostasis. Carl De Trez, et al. Cytokine Growth Factor Rev. ;19(3-4):277-284. PMC2581770, F3
Candidate Homo sapiens genes, from OCR of the figure and alias matching: LTBR, RELA, RELB

Caption: TNFR and LTβR signaling pathways for NFκB activation. Signaling through TNFR activates the canonical RelA NFκB pathway, which involves the α, β and γ (NEMO) subunits of the IκB kinase (IKK) complex, which leads to proteosomal degradation of IκB, releasing RelA/p50 dimer from its cytoplasmic constraint, locate to the nucleus and binding κB transcriptional target sequences. LTβR ligation activates the serine kinases NIK and IKKα (also a part of the canonical pathway). The phosphorylation and ubiquitin-dependent proteasomal degradation of p100 results in the processing of the precursor to the p52 subunit and accumulation of p52-RelB heterodimers to the nucleus. Signaling through the LTβR also leads to the activation of the classical NF-κB pathway. TNFR signaling rapidly activates a large number of proinflammatory genes, whereas LTβR activation of RelB takes several hours but sustained expression in the nucleus leads to different sets of activated genes involved in homeostasis, such as the chemokine, CCL21.
